POLR2B-POLR2C-RPAP1 complex
Homo sapiens, CORUM

RPAP1 belongs to the ARM repeat protein superfamily and is structurally and functionally related to human RNAPII. A physical interaction between RPAP1 and RNAPII was found.

Synonyms: RPAP1-RPB2-RPB3 complex
Functions: nucleus; DNA-templated transcription
Cell line: EcR-293 cells
Purification: affinity chromatography technology
Reference: PMID 15282305

Subunits (3):
- POLR2C (RNA polymerase II subunit C): DNA-directed RNA polymerase II subunit RPB3
- POLR2B (RNA polymerase II subunit B): DNA-directed RNA polymerase II subunit RPB2
- RPAP1 (RNA polymerase II associated protein 1): RNA polymerase II-associated protein 1
